One subsystem of iECO111_1330, a genome-scale metabolic model of Escherichia coli O111:H- str. 11128: 46 reactions and 24 genes.

1. 1,4-alpha-D-glucan transport via diffusion (extracellular to periplasm) irreversible, EC 2.4.1.161
   1,4-alpha-D-glucan [extracellular space] => 1,4-alpha-D-glucan [periplasm]
   Genes: lamB [ECO111_4858]

2. N-acetylneuraminate transport via diffusion (extracellular to periplasm)
   N-Acetylneuraminate [extracellular space] <=> N-Acetylneuraminate [periplasm]
   Genes: nanC [ECO111_5165] or ompF [ECO111_0997] or ompC [ECO111_2952]

3. Adenosine transport via diffusion (extracellular to periplasm)
   Adenosine [extracellular space] <=> Adenosine [periplasm]
   Genes: tsx [ECO111_0441]

4. Adenosylcobalimin transport via ton system (extermal)
   Adenosylcobalamin [extracellular space] + H+ [periplasm] => Adenosylcobalamin [periplasm] + H+ [cytosol]
   Genes: btuB [ECO111_4791] and (tonB [ECO111_1986] and exbD [ECO111_3833] and exbB [ECO111_3834])

5. Aerobactin secretion (to extracellular)
   Aerobactin minus Fe3 [periplasm] + H+ [periplasm] => Aerobactin minus Fe3 [extracellular space] + H+ [cytosol]

6. Aerobactin transport via ton system (extracellular)
   Aerobactin [extracellular space] + H+ [periplasm] => Aerobactin [periplasm] + H+ [cytosol]

7. Cobinamide transport via ton system (extermal)
   Cobinamide [extracellular space] + H+ [periplasm] => Cobinamide [periplasm] + H+ [cytosol]
   Genes: btuB [ECO111_4791] and (tonB [ECO111_1986] and exbD [ECO111_3833] and exbB [ECO111_3834])

8. Cob(1)alamin transport via ton system (extermal)
   Cob(I)alamin [extracellular space] + H+ [periplasm] => Cob(I)alamin [periplasm] + H+ [cytosol]
   Genes: btuB [ECO111_4791] and (tonB [ECO111_1986] and exbD [ECO111_3833] and exbB [ECO111_3834])

9. Chloramphenicol transport via TolC system
   Chloramphenicol [periplasm] + H+ [periplasm] => Chloramphenicol [extracellular space] + H+ [cytosol]
   Genes: acrA [ECO111_0495] and acrD [ECO111_3190] and tolC [ECO111_3858]

10. Coprogen transport via ton system (extracellular)
   Coprogen [extracellular space] + H+ [periplasm] => Coprogen [periplasm] + H+ [cytosol]
   Genes: fhuE [ECO111_1379] and (tonB [ECO111_1986] and exbD [ECO111_3833] and exbB [ECO111_3834])

11. Copper transport out via proton antiport
   Cu+ [cytosol] + H+ [extracellular space] => Cu+ [extracellular space] + H+ [cytosol]
   Genes: cusC [ECO111_0599] and cusF [ECO111_0600] and cusB [ECO111_0601] and cusA [ECO111_0602]

12. Deoxycytidine transport via diffusion (extracellular to periplasm)
   Deoxycytidine [extracellular space] <=> Deoxycytidine [periplasm]
   Genes: tsx [ECO111_0441]

13. Fatty acid (dodecanoate) transport via facilitated irreversible diffusion (extracellular to periplasm)
   Dodecanoate (n-C12:0) [extracellular space] => Dodecanoate (n-C12:0) [periplasm]
   Genes: fadL [ECO111_3091]

14. Deoxyadenosine transport via diffusion (extracellular to periplasm)
   Deoxyadenosine [extracellular space] <=> Deoxyadenosine [periplasm]
   Genes: tsx [ECO111_0441]

15. Deoxyuridine transport via diffusion (extracellular to periplasm)
   Deoxyuridine [extracellular space] <=> Deoxyuridine [periplasm]
   Genes: tsx [ECO111_0441]

16. Doxorubicin transport via TolC system
   Doxorubicin [periplasm] + H+ [periplasm] => Doxorubicin [extracellular space] + H+ [cytosol]
   Genes: acrA [ECO111_0495] and acrD [ECO111_3190] and tolC [ECO111_3858]

17. Ferric 2,3-dihydroxybenzoylserine transport via ton system (extracellular)
   Ferric 2,3-dihydroxybenzoylserine [extracellular space] + H+ [periplasm] => Ferric 2,3-dihydroxybenzoylserine [periplasm] + H+ [cytosol]
   Genes: (fiu [ECO111_0866] and (tonB [ECO111_1986] and exbD [ECO111_3833] and exbB [ECO111_3834])) or (cirA [ECO111_2872] and (tonB [ECO111_1986] and exbD [ECO111_3833] and exbB [ECO111_3834]))

18. Fe(III)hydroxamine transport via ton system (extracellular)
   Fe(III)hydroxamate [extracellular space] + H+ [periplasm] => Fe(III)hydroxamate [periplasm] + H+ [cytosol]
   Genes: fhuA [ECO111_0152] and (tonB [ECO111_1986] and exbD [ECO111_3833] and exbB [ECO111_3834])

19. Ferrichrome transport via ton system (extracellular)
   Ferrichrome [extracellular space] + H+ [periplasm] => Ferrichrome [periplasm] + H+ [cytosol]
   Genes: fhuA [ECO111_0152] and (tonB [ECO111_1986] and exbD [ECO111_3833] and exbB [ECO111_3834])

20. Fe-enterobactin transport via ton system (extracellular)
   Fe-enterobactin [extracellular space] + H+ [periplasm] => Fe-enterobactin [periplasm] + H+ [cytosol]
   Genes: fepA [ECO111_0613] and (tonB [ECO111_1986] and exbD [ECO111_3833] and exbB [ECO111_3834])

21. Ferroxamine transport via ton system (extracellular)
   Generic ferrioxamine-Fe-III [extracellular space] + H+ [periplasm] => Generic ferrioxamine-Fe-III [periplasm] + H+ [cytosol]
   Genes: fhuA [ECO111_0152] and (tonB [ECO111_1986] and exbD [ECO111_3833] and exbB [ECO111_3834])

22. Fusidic acid transport via TolC system
   Fusidic acid [periplasm] + H+ [periplasm] => Fusidic acid [extracellular space] + H+ [cytosol]
   Genes: acrA [ECO111_0495] and acrD [ECO111_3190] and tolC [ECO111_3858]

23. Glucose transport via diffusion (extracellular to periplasm)
   D-Glucose [extracellular space] => D-Glucose [periplasm]
   Genes: lamB [ECO111_4858]

24. Guanine transport via diffusion (extracellular to periplasm)
   Guanine [extracellular space] <=> Guanine [periplasm]
   Genes: tsx [ECO111_0441]

25. Hexadecanoate transport via facilitated irreversible diffusion (extracellular to periplasm)
   Hexadecanoate (n-C16:0) [extracellular space] => Hexadecanoate (n-C16:0) [periplasm]
   Genes: fadL [ECO111_3091]

26. Hexadecenoate transport via facilitated irreversible diffusion (extracellular to periplasm)
   Hexadecenoate (n-C16:1) [extracellular space] => Hexadecenoate (n-C16:1) [periplasm]
   Genes: fadL [ECO111_3091]

27. Inosine transport via diffusion (extracellular to periplasm)
   Inosine [extracellular space] <=> Inosine [periplasm]
   Genes: tsx [ECO111_0441]

28. Maltohexaose transport via diffusion (extracellular to periplasm) irreversible
   Maltohexaose [extracellular space] => Maltohexaose [periplasm]
   Genes: lamB [ECO111_4858]

29. MaltopentaoseMaltotriose transport via diffusion (extracellular to periplasm) irreversible
   Maltopentaose [extracellular space] => Maltopentaose [periplasm]
   Genes: lamB [ECO111_4858]

30. Maltotriose transport via diffusion (extracellular to periplasm) irreversible
   Maltotriose [extracellular space] => Maltotriose [periplasm]
   Genes: lamB [ECO111_4858]

31. MaltotetraoseMaltotriose transport via diffusion (extracellular to periplasm) irreversible
   Maltotetraose [extracellular space] => Maltotetraose [periplasm]
   Genes: lamB [ECO111_4858]

32. MaltoseMaltotriose transport via diffusion (extracellular to periplasm) irreversible
   Maltose [extracellular space] => Maltose [periplasm]
   Genes: lamB [ECO111_4858]

33. Minocycline transport via TolC system
   H+ [periplasm] + Minocycline [periplasm] => H+ [cytosol] + Minocycline [extracellular space]
   Genes: acrA [ECO111_0495] and acrD [ECO111_3190] and tolC [ECO111_3858]

34. Myo-inositol phosphate transport via diffusion (extracellular to periplasm)
   Myo-Inositol hexakisphosphate [extracellular space] => Myo-Inositol hexakisphosphate [periplasm]

35. Octadecanoate transport via facilitated irreversible diffusion (extracellular to periplasm)
   Octadecanoate (n-C18:0) [extracellular space] => Octadecanoate (n-C18:0) [periplasm]
   Genes: fadL [ECO111_3091]

36. Octadecenoate (n-C18:1) transport via facilitated irreversible diffusion (extracellular to periplasm)
   Octadecenoate (n-C18:1) [extracellular space] => Octadecenoate (n-C18:1) [periplasm]
   Genes: fadL [ECO111_3091]

37. Tetradecanoate transport via facilitated irreversible diffusion (extracellular to periplasm)
   Tetradecanoate (n-C14:0) [extracellular space] => Tetradecanoate (n-C14:0) [periplasm]
   Genes: fadL [ECO111_3091]

38. Tetradecenoate transport via facilitated irreversible diffusion (extracellular to periplasm)
   Tetradecenoate (n-C14:1) [extracellular space] => Tetradecenoate (n-C14:1) [periplasm]
   Genes: fadL [ECO111_3091]

39. Tetracycline transport via TolC system
   H+ [periplasm] + Tetracycline [periplasm] => H+ [cytosol] + Tetracycline [extracellular space]
   Genes: acrA [ECO111_0495] and acrD [ECO111_3190] and tolC [ECO111_3858]

40. Protoheme transport irreversible out via diffusion (periplasm to extracellular)
   Protoheme [periplasm] => Protoheme [extracellular space]

41. Uridine transport via diffusion (extracellular to periplasm)
   Uridine [extracellular space] <=> Uridine [periplasm]
   Genes: tsx [ECO111_0441]

42. 4-hydroxyphenylacetate transport via diffusion (extracellular to periplasm)
   4-Hydroxyphenylacetate [extracellular space] <=> 4-Hydroxyphenylacetate [periplasm]
   Genes: phoE [ECO111_0303] or ompF [ECO111_0997] or ompN [ECO111_1769] or ompC [ECO111_2952]

43. Novobiocin transport via diffusion (extracellular to periplasm)
   Novobiocin [extracellular space] <=> Novobiocin [periplasm]
   Genes: none (spontaneous)

44. Novobiocin transport via TolC system
   H+ [periplasm] + Novobiocin [periplasm] => H+ [cytosol] + Novobiocin [extracellular space]
   Genes: acrA [ECO111_0495] and acrD [ECO111_3190] and tolC [ECO111_3858]

45. Rifampin transport via diffusion (extracellular to periplasm)
   Rifampin [extracellular space] <=> Rifampin [periplasm]
   Genes: none (spontaneous)

46. Rifampin transport via TolC system
   H+ [periplasm] + Rifampin [periplasm] => H+ [cytosol] + Rifampin [extracellular space]
   Genes: acrA [ECO111_0495] and acrD [ECO111_3190] and tolC [ECO111_3858]

Genes: lamB, nanC, ompF, ompC, tsx, btuB, tonB, exbD, exbB, acrA, acrD, tolC, fhuE, cusC, cusF, cusB, cusA, fadL, fiu, cirA, fhuA, fepA, phoE, ompN

Subsystem: Transport, Outer Membrane